# Ppa

Organism: Xenopus laevis
Source: UbiBrowser, known E3 ligase substrates

E3 family: Other

Substrates (3):
- snai2: PMID 16887825
- twist: PMID 16887825
- zeb2.S (zinc finger E-box binding homeobox 2 S homeolog): PMID 16887825
